Biosynthesis of secondary metabolites in Rhodotorula toruloides (part 1 of 4)
Subsystem of rhto, a genome-scale metabolic model of Rhodotorula toruloides. It holds 555 reactions and 273 genes.

1. 2-dehydropantoate 2-reductase (r_0019), EC 1.1.1.169
   2-dehydropantoate + H+ + NADPH => (R)-pantoate + NADP(+)  (cytoplasm)
   Genes: RHTO_01031
   Note: Identified from homology, manual curation

2. pantothenate synthase (r_0843), EC 6.3.2.1
   (R)-pantoate + ATP + beta-alanine => (R)-pantothenate + AMP + diphosphate + H+  (cytoplasm)
   Genes: RHTO_03426
   Note: Included by getModelFromHomology

3. aldehyde dehydrogenase (acetaldehyde, NADP) (r_0173), EC 1.2.1.4
   acetaldehyde + H2O + NADP(+) => acetate + 2 H+ + NADPH  (cytoplasm)
   Genes: RHTO_04310 or RHTO_04425 or RHTO_05838
   Note: Included by getModelFromHomology

4. acetyl-CoA synthetase (r_0112), EC 6.2.1.1
   acetate + ATP + CoA => acetyl-CoA + AMP + diphosphate  (cytoplasm)
   Genes: RHTO_08027
   Note: Included by getModelFromHomology

5. 2-isopropylmalate synthase (r_0024), EC 2.3.3.13
   3-methyl-2-oxobutanoate + acetyl-CoA + H2O => 2-isopropylmalate + CoA + H+  (cytoplasm)
   Genes: RHTO_03109
   Note: Included by getModelFromHomology

6. 2-isopropylmalate hydratase (r_0023), EC 4.2.1.33
   2-isopropylmaleic acid + H2O <=> 2-isopropylmalate  (cytoplasm)
   Genes: RHTO_07040
   Note: Included by getModelFromHomology

7. acetyl-CoA C-acetyltransferase (r_0103), EC 2.3.1.9
   2 acetyl-CoA => acetoacetyl-CoA + CoA  (cytoplasm)
   Genes: RHTO_00476 or RHTO_02048 or RHTO_02848 or RHTO_07118
   Note: Included by getModelFromHomology

8. hydroxymethylglutaryl CoA synthase (r_0559), EC 2.3.3.10
   acetoacetyl-CoA + acetyl-CoA + H2O => 3-hydroxy-3-methylglutaryl-CoA + CoA + H+  (cytoplasm)
   Genes: RHTO_02305
   Note: Included by getModelFromHomology

9. hydroxymethylglutaryl CoA reductase (r_0558), EC 1.1.1.34
   3-hydroxy-3-methylglutaryl-CoA + 2 H+ + 2 NADPH => (R)-mevalonate + CoA + 2 NADP(+)  (cytoplasm)
   Genes: RHTO_04045
   Note: Included by getModelFromHomology

10. mevalonate kinase (atp) (r_0735), EC 2.7.1.36
   (R)-mevalonate + ATP => (R)-5-phosphomevalonic acid + ADP + H+  (cytoplasm)
   Genes: RHTO_02122
   Note: Identified by MENECO to produce biomass components

11. phosphomevalonate kinase (r_0904), EC 2.7.4.2
   (R)-5-phosphomevalonic acid + ATP => (R)-5-diphosphomevalonic acid + ADP  (cytoplasm)
   Genes: RHTO_02073
   Note: Included by getModelFromHomology

12. mevalonate pyrophoshate decarboxylase (r_0739), EC 4.1.1.33
   (R)-5-diphosphomevalonic acid + ATP => ADP + CO2 + isopentenyl diphosphate + phosphate  (cytoplasm)
   Genes: RHTO_06005
   Note: Included by getModelFromHomology

13. dimethylallyltranstransferase (r_0355), EC 2.5.1.1, 2.5.1.10
   isopentenyl diphosphate + prenyl diphosphate(3-) => diphosphate + geranyl diphosphate  (cytoplasm)
   Genes: RHTO_01660
   Note: Included by getModelFromHomology

14. geranyltranstransferase (r_0462), EC 2.5.1.1, 2.5.1.10
   geranyl diphosphate + isopentenyl diphosphate => farnesyl diphosphate + diphosphate  (cytoplasm)
   Genes: RHTO_01660
   Note: Included by getModelFromHomology

15. farnesyltranstransferase (r_0373), EC 2.5.1.-, 2.5.1.1, 2.5.1.10, 2.5.1.29
   farnesyl diphosphate + isopentenyl diphosphate => geranylgeranyl diphosphate + diphosphate  (cytoplasm)
   Genes: RHTO_01660 or RHTO_02504
   Note: Included by getModelFromHomology

16. squalene synthase (r_1012), EC 2.5.1.21
   2 farnesyl diphosphate + H+ + NADPH => 2 diphosphate + NADP(+) + squalene  (cytoplasm)
   Genes: RHTO_02590
   Note: Included by getModelFromHomology

17. aldehyde dehydrogenase (indole-3-acetaldehyde, NADP) (r_0177), EC 1.2.1.4
   H2O + indol-3-ylacetaldehyde + NADP(+) => 2 H+ + indole-3-acetate + NADPH  (cytoplasm)
   Genes: RHTO_04310 or RHTO_04425 or RHTO_05838
   Note: Included by getModelFromHomology

18. glucose 6-phosphate dehydrogenase (r_0466), EC 1.1.1.49
   D-glucose 6-phosphate + NADP(+) => 6-O-phosphono-D-glucono-1,5-lactone + H+ + NADPH  (cytoplasm)
   Genes: RHTO_07853
   Note: Included by getModelFromHomology

19. 6-phosphogluconolactonase (r_0091), EC 3.1.1.31
   6-O-phosphono-D-glucono-1,5-lactone + H2O => 6-phospho-D-gluconate + H+  (cytoplasm)
   Genes: RHTO_07939
   Note: Included by getModelFromHomology

20. phosphogluconate dehydrogenase (r_0889), EC 1.1.1.44
   6-phospho-D-gluconate + NADP(+) => CO2 + D-ribulose 5-phosphate + NADPH  (cytoplasm)
   Genes: RHTO_02788
   Note: Included by getModelFromHomology

21. 3,4-dihydroxy-2-butanone-4-phosphate synthase (r_0038), EC 4.1.99.12
   D-ribulose 5-phosphate => 2-hydroxy-3-oxobutyl phosphate + formate + H+  (cytoplasm)
   Genes: RHTO_05534
   Note: Included by getModelFromHomology

22. riboflavin synthase (r_0967), EC 2.5.1.78
   2-hydroxy-3-oxobutyl phosphate + 5-amino-6-(D-ribitylamino)uracil => 6,7-dimethyl-8-(1-D-ribityl)lumazine + 2 H2O + phosphate  (cytoplasm)
   Genes: RHTO_04229
   Note: Included by getModelFromHomology

23. riboflavin synthase (r_0968), EC 2.5.1.9
   2 6,7-dimethyl-8-(1-D-ribityl)lumazine => 5-amino-6-(D-ribitylamino)uracil + riboflavin  (cytoplasm)
   Genes: RHTO_04903
   Note: Included by getModelFromHomology

24. riboflavin kinase (r_0965), EC 2.7.1.26
   ATP + riboflavin => ADP + FMN + H+  (cytoplasm)
   Genes: RHTO_01320
   Note: Included by getModelFromHomology

25. FMN adenylyltransferase (r_0440), EC 2.7.7.2
   ATP + FMN + H+ => diphosphate + FAD  (cytoplasm)
   Genes: RHTO_00614
   Note: Included by getModelFromHomology

26. ribose-5-phosphate isomerase (r_0982), EC 5.3.1.6
   D-ribulose 5-phosphate <=> ribose-5-phosphate  (cytoplasm)
   Genes: RHTO_06311
   Note: Included by getModelFromHomology

27. phosphopentomutase (r_0907), EC 5.4.2.2, 5.4.2.7
   alpha-D-ribose 1-phosphate(2-) <=> ribose-5-phosphate  (cytoplasm)
   Genes: RHTO_01766 or RHTO_07820
   Note: Included by getModelFromHomology

28. phosphoribosylpyrophosphate synthetase (r_0916), EC 2.7.6.1
   ATP + ribose-5-phosphate => AMP + H+ + PRPP  (cytoplasm)
   Genes: RHTO_02591 or RHTO_04328
   Note: Included by getModelFromHomology

29. anthranilate phosphoribosyltransferase (r_0202), EC 2.4.2.18
   anthranilate + PRPP => diphosphate + N-(5-phospho-beta-D-ribosyl)anthranilate  (cytoplasm)
   Genes: RHTO_07763
   Note: Included by getModelFromHomology

30. phosphoribosylanthranilate isomerase (r_0913), EC 5.3.1.24
   N-(5-phospho-beta-D-ribosyl)anthranilate => 1-(2-carboxyphenylamino)-1-deoxy-D-ribulose 5-phosphate  (cytoplasm)
   Genes: RHTO_02564
   Note: Identified from homology to Yarrowia lipolytica

31. indole-3-glycerol-phosphate synthase (r_0566), EC 4.1.1.48, 4.1.3.27
   1-(2-carboxyphenylamino)-1-deoxy-D-ribulose 5-phosphate + H+ => 1-C-(indol-3-yl)glycerol 3-phosphate + CO2 + H2O  (cytoplasm)
   Genes: RHTO_02564
   Note: Included by getModelFromHomology

32. tryptophan synthase (indoleglycerol phosphate) (r_1055), EC 4.2.1.20
   1-C-(indol-3-yl)glycerol 3-phosphate + L-serine => glyceraldehyde 3-phosphate + H2O + L-tryptophan  (cytoplasm)
   Genes: RHTO_04213 or RHTO_04214
   Note: Included by getModelFromHomology

33. fructose-bisphosphate aldolase (r_0450), EC 4.1.2.13
   D-fructose 1,6-bisphosphate <=> dihydroxyacetone phosphate + glyceraldehyde 3-phosphate  (cytoplasm)
   Genes: RHTO_03043
   Note: Included by getModelFromHomology

34. D-fructose 1-phosphate D-glyceraldehyde-3-phosphate-lyase (r_0322), EC 4.1.2.13
   D-fructose 1-phosphate <=> D-glyceraldehyde + dihydroxyacetone phosphate  (cytoplasm)
   Genes: RHTO_03043
   Note: Included by getModelFromHomology

35. glycerol-3-phosphate dehydrogenase (NAD) (r_0491), EC 1.1.1.8
   dihydroxyacetone phosphate + H+ + NADH => glycerol 3-phosphate + NAD  (cytoplasm)
   Genes: RHTO_02273 or RHTO_08013
   Note: Included by getModelFromHomology

36. sedoheptulose 1,7-bisphosphate D-glyceraldehyde-3-phosphate-lyase (r_0990), EC 4.1.2.13
   sedoheptulose 1,7-bisphosphate <=> D-erythrose 4-phosphate + dihydroxyacetone phosphate  (cytoplasm)
   Genes: RHTO_03043
   Note: Included by getModelFromHomology

37. 3-deoxy-D-arabino-heptulosonate 7-phosphate synthetase (r_0042), EC 2.5.1.54
   D-erythrose 4-phosphate + H2O + phosphoenolpyruvate => 7-phospho-2-dehydro-3-deoxy-D-arabino-heptonic acid + phosphate  (cytoplasm)
   Genes: RHTO_02272 or RHTO_03757
   Note: Included by getModelFromHomology

38. 3-dehydroquinate synthase (r_0040), EC 1.1.1.25, 2.5.1.19, 2.7.1.71, 4.2.1.10, 4.2.3.4
   7-phospho-2-dehydro-3-deoxy-D-arabino-heptonic acid => 3-dehydroquinate + phosphate  (cytoplasm)
   Genes: RHTO_01057
   Note: Included by getModelFromHomology

39. 3-dehydroquinate dehydratase (r_0039), EC 1.1.1.25, 2.5.1.19, 2.7.1.71, 4.2.1.10, 4.2.3.4
   3-dehydroquinate => 3-dehydroshikimate + H2O  (cytoplasm)
   Genes: RHTO_01057
   Note: Included by getModelFromHomology

40. shikimate dehydrogenase (r_0996), EC 1.1.1.25, 2.5.1.19, 2.7.1.71, 4.2.1.10, 4.2.3.4
   3-dehydroshikimate + H+ + NADPH => NADP(+) + shikimate  (cytoplasm)
   Genes: RHTO_01057
   Note: Included by getModelFromHomology

41. isocitrate dehydrogenase (NADP) (r_0659), EC 1.1.1.42
   isocitrate + NADP(+) => 2-oxoglutarate + CO2 + NADPH  (cytoplasm)
   Genes: RHTO_04315
   Note: Included by getModelFromHomology

42. 2-aminoadipate transaminase (r_0018), EC 2.6.1.39, 2.6.1.57, 2.6.1.7
   2-oxoadipic acid + L-glutamate <=> 2-oxoglutarate + L-2-aminoadipate  (cytoplasm)
   Genes: RHTO_07353
   Note: Included by getModelFromHomology

43. aspartate transaminase (r_0216), EC 2.6.1.1
   2-oxoglutarate + L-aspartate <=> L-glutamate + oxaloacetate  (cytoplasm)
   Genes: RHTO_00425 or RHTO_01027
   Note: Included by getModelFromHomology

44. glutamate decarboxylase (r_0469), EC 4.1.1.15
   H+ + L-glutamate => CO2 + gamma-aminobutyrate  (cytoplasm)
   Genes: RHTO_01440 or RHTO_03701
   Note: Included by getModelFromHomology

45. glutamyl-tRNA synthetase (r_0479), EC 6.1.1.17
   ATP + L-glutamate + tRNA(Glu) => AMP + diphosphate + Glu-tRNA(Glu)  (cytoplasm)
   Genes: RHTO_03621 or RHTO_04465 or RHTO_08040
   Note: Included by getModelFromHomology

46. histidinol-phosphate transaminase (r_0538), EC 2.6.1.9
   3-(imidazol-4-yl)-2-oxopropyl dihydrogen phosphate + L-glutamate => 2-oxoglutarate + L-histidinol phosphate  (cytoplasm)
   Genes: RHTO_06254
   Note: Included by getModelFromHomology

47. glutamate synthase (NADH2) (r_0472), EC 1.4.1.14
   2-oxoglutarate + H+ + L-glutamine + NADH => 2 L-glutamate + NAD  (cytoplasm)
   Genes: RHTO_00025
   Note: Included by getModelFromHomology

48. isoleucine transaminase (r_0663), EC 2.6.1.42
   2-oxoglutarate + L-isoleucine <=> (S)-3-methyl-2-oxopentanoate + L-glutamate  (cytoplasm)
   Genes: RHTO_05760 or RHTO_08045
   Note: Included by getModelFromHomology

49. 3-methyl-2-oxopentanoate decarboxylase (r_0064), EC 4.1.1.-, 4.1.1.1, 4.1.1.43, 4.1.1.74
   (S)-3-methyl-2-oxopentanoate + H+ => 2-methylbutanal + CO2  (cytoplasm)
   Genes: RHTO_00098
   Note: Included by getModelFromHomology

50. aldehyde dehydrogenase (2-methylbutanol, NAD) (r_0166), EC 1.1.1.-, 1.1.1.1, 1.1.1.284
   2-methylbutanal + H+ + NADH => 2-methylbutanol + NAD  (cytoplasm)
   Genes: RHTO_03062 or RHTO_03098 or RHTO_03559
   Note: Included by getModelFromHomology

51. aldehyde dehydrogenase (2-methylbutanol, NADP) (r_0168), EC 1.1.1.-, 1.1.1.2
   2-methylbutanal + H+ + NADPH => 2-methylbutanol + NADP(+)  (cytoplasm)
   Genes: RHTO_00641 or RHTO_01922 or RHTO_01930 or RHTO_03963 or RHTO_06555 or RHTO_07249 or RHTO_07889
   Note: Included by getModelFromHomology

52. prephenate dehydrogenase (NADP) (r_0939), EC 1.3.1.13
   NADP(+) + prephenate => 3-(4-hydroxyphenyl)pyruvate + CO2 + NADPH  (cytoplasm)
   Genes: RHTO_05944
   Note: Included by getModelFromHomology

53. tyrosine transaminase (r_1063), EC 2.6.1.39, 2.6.1.57
   3-(4-hydroxyphenyl)pyruvate + L-glutamate <=> 2-oxoglutarate + L-tyrosine  (cytoplasm)
   Genes: RHTO_00143 or RHTO_01136 or RHTO_07034
   Note: Identified by MENECO to produce biomass components

54. L-erythro-4-hydroxyglutamate:2-oxoglutarate aminotransferase (r_0681), EC 2.6.1.1
   2-oxoglutarate + erythro-4-hydroxy-L-glutamic acid => 4-hydroxy-2-oxoglutarate + L-glutamate  (cytoplasm)
   Genes: RHTO_00425 or RHTO_01027
   Note: Included by getModelFromHomology

55. leucine transaminase (r_0699), EC 2.6.1.42
   2-oxoglutarate + L-leucine <=> 4-methyl-2-oxopentanoate + L-glutamate  (cytoplasm)
   Genes: RHTO_05760 or RHTO_08045
   Note: Included by getModelFromHomology

56. 4-methyl-2-oxopentanoate decarboxylase (r_0072), EC 4.1.1.-
   4-methyl-2-oxopentanoate + H+ => 3-methylbutanal + CO2  (cytoplasm)
   Genes: RHTO_00098
   Note: Identified from homology to Yarrowia lipolytica

57. aldehyde dehydrogenase (isoamyl alcohol, NAD) (r_0179), EC 1.1.1.-, 1.1.1.1, 1.1.1.284
   3-methylbutanal + H+ + NADH => isoamylol + NAD  (cytoplasm)
   Genes: RHTO_03062 or RHTO_03098 or RHTO_03559
   Note: Included by getModelFromHomology

58. aldehyde dehydrogenase (isoamyl alcohol, NADP) (r_0181), EC 1.1.1.2
   3-methylbutanal + H+ + NADPH => isoamylol + NADP(+)  (cytoplasm)
   Genes: RHTO_01922 or RHTO_01930 or RHTO_07249 or RHTO_07889
   Note: Included by getModelFromHomology

59. phenylalanine transaminase (r_0851), EC 2.6.1.39, 2.6.1.57
   2-oxoglutarate + L-phenylalanine <=> keto-phenylpyruvate + L-glutamate  (cytoplasm)
   Genes: RHTO_00143 or RHTO_01136 or RHTO_07034
   Note: Identified by MENECO to produce biomass components

60. phenylalanine transaminase (r_2117), EC 2.6.1.57, 2.6.1.7
   L-phenylalanine + pyruvate <=> keto-phenylpyruvate + L-alanine  (cytoplasm)
   Genes: RHTO_07034
   Note: Identified by MENECO to produce biomass components

61. tryptophan transaminase (r_2118), EC 2.6.1.57, 2.6.1.7
   keto-phenylpyruvate + L-tryptophan => indole-3-pyruvate + L-phenylalanine  (cytoplasm)
   Genes: RHTO_07034
   Note: Identified by MENECO to produce biomass components

62. indole-3-pyruvate decarboxylase (r_0567), EC 4.1.1.-, 4.1.1.1, 4.1.1.43, 4.1.1.74
   H+ + indole-3-pyruvate => CO2 + indol-3-ylacetaldehyde  (cytoplasm)
   Genes: RHTO_00098
   Note: Included by getModelFromHomology

63. aldehyde dehydrogenase (tryptophol, NAD) (r_0186), EC 1.1.1.-, 1.1.1.1, 1.1.1.284
   H+ + indol-3-ylacetaldehyde + NADH => NAD + tryptophol  (cytoplasm)
   Genes: RHTO_03062 or RHTO_03098 or RHTO_03559
   Note: Included by getModelFromHomology

64. alanine glyoxylate aminotransferase (r_0156), EC 2.6.1.44
   glyoxylate + L-alanine => L-glycine + pyruvate  (cytoplasm)
   Genes: RHTO_05191
   Note: Included by getModelFromHomology

65. glycine hydroxymethyltransferase (r_0502), EC 2.1.2.1
   L-serine + THF <=> 5,10-methylenetetrahydrofolate + H2O + L-glycine  (cytoplasm)
   Genes: RHTO_04131
   Note: Included by getModelFromHomology

66. phosphoribosylglycinamidine synthetase (r_0914), EC 6.3.3.1, 6.3.4.13
   5-phosphoribosylamine + ATP + L-glycine => 5-phospho-ribosyl-glycineamide + ADP + H+ + phosphate  (cytoplasm)
   Genes: RHTO_01050
   Note: Included by getModelFromHomology

67. glycinamide ribotide transformylase (r_0499), EC 2.1.2.2
   10-formyl-THF + 5-phospho-ribosyl-glycineamide => 5'-phosphoribosyl-N-formylglycineamide + H+ + THF  (cytoplasm)
   Genes: RHTO_01888
   Note: Included by getModelFromHomology

68. 5'-phosphoribosylformyl glycinamidine synthetase (r_0079), EC 6.3.5.3
   5'-phosphoribosyl-N-formylglycineamide + ATP + H2O + L-glutamine => 5'-phosphoribosyl-N-formylglycineamidine + ADP + H+ + L-glutamate + phosphate  (cytoplasm)
   Genes: RHTO_02389
   Note: Included by getModelFromHomology

69. phopshoribosylaminoimidazole synthetase (r_0855), EC 6.3.3.1, 6.3.4.13
   5'-phosphoribosyl-N-formylglycineamidine + ATP => 5'-phosphoribosyl-5-aminoimidazole + ADP + 2 H+ + phosphate  (cytoplasm)
   Genes: RHTO_01050
   Note: Included by getModelFromHomology

70. phosphoribosylaminoimidazole-carboxylase (r_0911), EC 4.1.1.21
   5'-phosphoribosyl-5-aminoimidazole + ATP + CO2 + H2O => ADP + H+ + phosphate + phosphoribosyl-carboxy-aminoimidazole  (cytoplasm)
   Genes: RHTO_02297
   Note: Included by getModelFromHomology

71. phosphoribosyl amino imidazolesuccinocarbozamide synthetase (r_0908), EC 6.3.2.6
   ATP + L-aspartate + phosphoribosyl-carboxy-aminoimidazole => 5'-phosphoribosyl-4-(N-succinocarboxamide)-5-aminoimidazole + ADP + H+ + phosphate  (cytoplasm)
   Genes: RHTO_04173
   Note: Included by getModelFromHomology

72. adenylosuccinate lyase (AICAR) (r_0151), EC 4.3.2.2
   5'-phosphoribosyl-4-(N-succinocarboxamide)-5-aminoimidazole => AICAR + fumarate  (cytoplasm)
   Genes: RHTO_00111
   Note: Included by getModelFromHomology

73. phosphoribosylaminoimidazolecarboxamide formyltransferase (r_0912), EC 2.1.2.3, 3.5.4.10
   10-formyl-THF + AICAR <=> phosphoribosyl-formamido-carboxamide + THF  (cytoplasm)
   Genes: RHTO_04819
   Note: Included by getModelFromHomology

74. inosine monophosphate cyclohydrolase (r_0570), EC 2.1.2.3, 3.5.4.10
   phosphoribosyl-formamido-carboxamide <=> H2O + IMP  (cytoplasm)
   Genes: RHTO_04819
   Note: Included by getModelFromHomology

75. IMP dehydrogenase (r_0565), EC 1.1.1.205
   H2O + IMP + NAD => H+ + NADH + xanthosine-5-phosphate  (cytoplasm)
   Genes: RHTO_05912
   Note: Included by getModelFromHomology

76. adenylosuccinate lyase (r_0152), EC 4.3.2.2
   adenylo-succinate <=> AMP + fumarate  (cytoplasm)
   Genes: RHTO_00111
   Note: Included by getModelFromHomology

77. argininosuccinate lyase (r_0207), EC 4.3.2.1
   (N(omega)-L-arginino)succinic acid <=> fumarate + L-arginine  (cytoplasm)
   Genes: RHTO_00558
   Note: Included by getModelFromHomology

78. fumarase, cytoplasmic (r_0452), EC 4.2.1.2
   fumarate + H2O <=> (S)-malate  (cytoplasm)
   Genes: RHTO_05746
   Note: Included by getModelFromHomology

79. malate dehydrogenase, cytoplasmic (r_0714), EC 1.1.1.37
   (S)-malate + NAD <=> H+ + NADH + oxaloacetate  (cytoplasm)
   Genes: RHTO_03745 or RHTO_04363
   Note: Included by getModelFromHomology

80. phosphoenolpyruvate carboxykinase (r_0884), EC 4.1.1.49
   ATP + oxaloacetate => ADP + CO2 + phosphoenolpyruvate  (cytoplasm)
   Genes: RHTO_07480
   Note: Included by getModelFromHomology

81. 3-phosphoshikimate 1-carboxyvinyltransferase (r_0065), EC 1.1.1.25, 2.5.1.19, 2.7.1.71, 4.2.1.10, 4.2.3.4
   3-phosphoshikimic acid + phosphoenolpyruvate => 5-O-(1-carboxyvinyl)-3-phosphoshikimic acid + phosphate  (cytoplasm)
   Genes: RHTO_01057
   Note: Included by getModelFromHomology

82. chorismate synthase (r_0279), EC 4.2.3.5
   5-O-(1-carboxyvinyl)-3-phosphoshikimic acid => chorismate + phosphate  (cytoplasm)
   Genes: RHTO_05784
   Note: Included by getModelFromHomology

83. anthranilate synthase (r_0203), EC 4.1.3.27
   chorismate + L-glutamine => anthranilate + H+ + L-glutamate + pyruvate  (cytoplasm)
   Genes: RHTO_02730 and RHTO_02564
   Note: Included by getModelFromHomology

84. saccharopine dehydrogenase (NADP, L-glutamate forming) (r_0989), EC 1.5.1.10
   H+ + L-allysine + L-glutamate + NADPH => H2O + L-saccharopine + NADP(+)  (cytoplasm)
   Genes: RHTO_03324 or RHTO_04540
   Note: Included by getModelFromHomology

85. saccharopine dehydrogenase (NAD, L-lysine forming) (r_0988), EC 1.5.1.7
   H2O + L-saccharopine + NAD => 2-oxoglutarate + H+ + L-lysine + NADH  (cytoplasm)
   Genes: RHTO_03579
   Note: Included by getModelFromHomology

86. ornithine transaminase (r_0819), EC 2.6.1.13
   2-oxoglutarate + ornithine => L-glutamate + L-glutamic 5-semialdehyde  (cytoplasm)
   Genes: RHTO_02358
   Note: Included by getModelFromHomology

87. valine transaminase (r_1087), EC 2.6.1.42
   2-oxoglutarate + L-valine <=> 3-methyl-2-oxobutanoate + L-glutamate  (cytoplasm)
   Genes: RHTO_05760 or RHTO_08045
   Note: Included by getModelFromHomology

88. 3-methyl-2-oxobutanoate decarboxylase (r_0062), EC 4.1.1.-, 4.1.1.1, 4.1.1.43, 4.1.1.74
   3-methyl-2-oxobutanoate + H+ => CO2 + isobutyraldehyde  (cytoplasm)
   Genes: RHTO_00098
   Note: Included by getModelFromHomology

89. aldehyde dehydrogenase (isobutyl alcohol, NAD) (r_0182), EC 1.1.1.-, 1.1.1.1, 1.1.1.284
   H+ + isobutyraldehyde + NADH => isobutanol + NAD  (cytoplasm)
   Genes: RHTO_03062 or RHTO_03098 or RHTO_03559
   Note: Included by getModelFromHomology

90. aldehyde dehydrogenase (isobutyl alcohol, NADP) (r_0184), EC 1.1.1.2
   H+ + isobutyraldehyde + NADPH => isobutanol + NADP(+)  (cytoplasm)
   Genes: RHTO_01922 or RHTO_01930 or RHTO_07249 or RHTO_07889
   Note: Included by getModelFromHomology

91. tryptophan transaminase (r_1056), EC 2.6.1.39, 2.6.1.57
   2-oxoglutarate + L-tryptophan => indole-3-pyruvate + L-glutamate  (cytoplasm)
   Genes: RHTO_00143 or RHTO_01136 or RHTO_07034
   Note: Identified by MENECO to produce biomass components

92. pyruvate decarboxylase (r_0959), EC 4.1.1.-, 4.1.1.1, 4.1.1.43, 4.1.1.74
   H+ + pyruvate => acetaldehyde + CO2  (cytoplasm)
   Genes: RHTO_00098
   Note: Included by getModelFromHomology

93. acetaldehyde condensation (r_0095), EC 4.1.1.-, 4.1.1.1, 4.1.1.43, 4.1.1.74
   2 acetaldehyde => (R)-acetoin  (cytoplasm)
   Genes: RHTO_00098
   Note: Included by getModelFromHomology

94. pyruvate decarboxylase (acetoin-forming) (r_0960), EC 4.1.1.-, 4.1.1.1, 4.1.1.43, 4.1.1.74
   acetaldehyde + H+ + pyruvate => (R)-acetoin + CO2  (cytoplasm)
   Genes: RHTO_00098
   Note: Included by getModelFromHomology

95. alcohol dehydrogenase, (acetaldehyde to ethanol) (r_2115), EC 1.1.1.1
   acetaldehyde + H+ + NADH => ethanol + NAD  (cytoplasm)
   Genes: RHTO_03062 or RHTO_03098
   Note: Included by getModelFromHomology

96. alcohol dehydrogenase (ethanol to acetaldehyde) (r_0163), EC 1.1.1.1
   ethanol + NAD => acetaldehyde + H+ + NADH  (cytoplasm)
   Genes: RHTO_00513 or RHTO_00517 or RHTO_03062 or RHTO_03098
   Note: Included by getModelFromHomology

97. acetaldehyde dehydrogenase (r_2116), EC 1.2.1.3
   acetaldehyde + H2O + NAD => acetate + H+ + NADH  (cytoplasm)
   Genes: RHTO0S_21e01882g or RHTO_02062 or RHTO_04310 or RHTO_04425 or RHTO_05680 or RHTO_05838
   Note: Included by getModelFromHomology

98. tyrosine transaminase (r_2119), EC 2.6.1.57, 2.6.1.7
   3-(4-hydroxyphenyl)pyruvate + L-alanine <=> L-tyrosine + pyruvate  (cytoplasm)
   Genes: RHTO_07034
   Note: Identified by MENECO to produce biomass components

99. chorismate mutase (r_0278), EC 5.4.99.5
   chorismate => prephenate  (cytoplasm)
   Genes: RHTO_03895
   Note: Included by getModelFromHomology

100. prephenate dehydratase (r_0938), EC 4.2.1.51
   H+ + prephenate => CO2 + H2O + keto-phenylpyruvate  (cytoplasm)
   Genes: RHTO_03474
   Note: Included by getModelFromHomology

101. enolase (r_0366), EC 4.2.1.11
   2-phospho-D-glyceric acid <=> H2O + phosphoenolpyruvate  (cytoplasm)
   Genes: RHTO_00323
   Note: Included by getModelFromHomology

102. pyruvate kinase (r_0962), EC 2.7.1.40
   ADP + H+ + phosphoenolpyruvate => ATP + pyruvate  (cytoplasm)
   Genes: RHTO_01610
   Note: Included by getModelFromHomology

103. arginase (r_0206), EC 3.5.3.1
   H2O + L-arginine => ornithine + urea  (cytoplasm)
   Genes: RHTO_05160
   Note: Included by getModelFromHomology

104. ornithine carbamoyltransferase (r_0816), EC 2.1.3.3
   carbamoyl phosphate + ornithine => H+ + L-citrulline + phosphate  (cytoplasm)
   Genes: RHTO_06326
   Note: Included by getModelFromHomology

105. argininosuccinate synthase (r_0208), EC 6.3.4.5
   ATP + L-aspartate + L-citrulline <=> (N(omega)-L-arginino)succinic acid + AMP + diphosphate + H+  (cytoplasm)
   Genes: RHTO_05147
   Note: Included by getModelFromHomology

106. ornithine decarboxylase (r_0817), EC 4.1.1.17
   H+ + ornithine => CO2 + putrescine  (cytoplasm)
   Genes: RHTO_05034
   Note: Included by getModelFromHomology

107. histidinol-phosphatase (r_0537), EC 3.1.3.15
   H2O + L-histidinol phosphate => L-histidinol + phosphate  (cytoplasm)
   Genes: RHTO_06924
   Note: Included by getModelFromHomology

108. histidinol dehydrogenase (r_0536), EC 1.1.1.23, 3.5.4.19, 3.6.1.31
   H2O + L-histidinol + 2 NAD => 3 H+ + L-histidine + 2 NADH  (cytoplasm)
   Genes: RHTO_00514 or RHTO_00518
   Note: Included by getModelFromHomology

109. L-aminoadipate-semialdehyde dehydrogenase (NADPH) (r_0678), EC 1.2.1.31, 1.2.1.95, 2.7.8.7
   ATP + H+ + L-2-aminoadipate + NADPH => AMP + diphosphate + L-allysine + NADP(+)  (cytoplasm)
   Genes: RHTO_01494 and RHTO_06911
   Note: Identified by MENECO to produce biomass components

110. shikimate kinase (r_0997), EC 1.1.1.25, 2.5.1.19, 2.7.1.71, 4.2.1.10, 4.2.3.4
   ATP + shikimate => 3-phosphoshikimic acid + ADP + H+  (cytoplasm)
   Genes: RHTO_01057
   Note: Included by getModelFromHomology

111. transaldolase (r_1048), EC 2.2.1.2
   glyceraldehyde 3-phosphate + sedoheptulose 7-phosphate <=> D-erythrose 4-phosphate + D-fructose 6-phosphate  (cytoplasm)
   Genes: RHTO_06955
   Note: Included by getModelFromHomology

112. transketolase 2 (r_1050), EC 2.2.1.1
   D-erythrose 4-phosphate + D-xylulose 5-phosphate <=> D-fructose 6-phosphate + glyceraldehyde 3-phosphate  (cytoplasm)
   Genes: RHTO_03248 or RHTO_03251
   Note: Included by getModelFromHomology

113. glucose-6-phosphate isomerase (r_0467), EC 5.3.1.9
   D-glucose 6-phosphate <=> D-fructose 6-phosphate  (cytoplasm)
   Genes: RHTO_04058
   Note: Included by getModelFromHomology

114. mannose-6-phosphate isomerase (r_0723), EC 5.3.1.8
   D-mannose 6-phosphate <=> D-fructose 6-phosphate  (cytoplasm)
   Genes: RHTO_04622
   Note: Included by getModelFromHomology

115. phosphofructokinase (r_0886), EC 2.7.1.11
   ATP + D-fructose 6-phosphate => ADP + D-fructose 1,6-bisphosphate + H+  (cytoplasm)
   Genes: RHTO_00494
   Note: Included by getModelFromHomology

116. fructose-bisphosphatase (r_0449), EC 3.1.3.11
   D-fructose 1,6-bisphosphate + H2O => D-fructose 6-phosphate + phosphate  (cytoplasm)
   Genes: RHTO_03046
   Note: Included by getModelFromHomology

117. glyceraldehyde-3-phosphate dehydrogenase (r_0486), EC 1.2.1.12
   glyceraldehyde 3-phosphate + NAD + phosphate <=> 1,3-bisphospho-D-glycerate + H+ + NADH  (cytoplasm)
   Genes: RHTO0S_19e00408g or RHTO_01292 or RHTO_03746
   Note: Included by getModelFromHomology

118. diphosphoglyceromutase (r_0356), EC 5.4.2.11
   1,3-bisphospho-D-glycerate <=> 2,3-bisphospho-D-glyceric acid + H+  (cytoplasm)
   Genes: RHTO_04793 or RHTO_07773
   Note: Included by getModelFromHomology

119. phosphoglycerate kinase (r_0892), EC 2.7.2.3
   1,3-bisphospho-D-glycerate + ADP <=> 3-phosphonato-D-glycerate(3-) + ATP  (cytoplasm)
   Genes: RHTO0S_30e00254g or RHTO_00033
   Note: Included by getModelFromHomology

120. phosphoglycerate mutase (r_0893), EC 5.4.2.11
   3-phosphonato-D-glycerate(3-) <=> 2-phospho-D-glyceric acid  (cytoplasm)
   Genes: RHTO_04793 or RHTO_07535 or RHTO_07773
   Note: Included by getModelFromHomology

121. transketolase 1 (r_1049), EC 2.2.1.1
   D-xylulose 5-phosphate + ribose-5-phosphate <=> glyceraldehyde 3-phosphate + sedoheptulose 7-phosphate  (cytoplasm)
   Genes: RHTO_03248 or RHTO_03251
   Note: Included by getModelFromHomology

122. triose-phosphate isomerase (r_1054), EC 5.3.1.1
   dihydroxyacetone phosphate <=> glyceraldehyde 3-phosphate  (cytoplasm)
   Genes: RHTO_01329
   Note: Included by getModelFromHomology

123. phosphofructokinase (s7p) (r_0887), EC 2.7.1.11
   ATP + sedoheptulose 7-phosphate => ADP + H+ + sedoheptulose 1,7-bisphosphate  (cytoplasm)
   Genes: RHTO_00494
   Note: Included by getModelFromHomology

124. sedoheptulose bisphosphatase (r_2126), EC 3.1.3.37
   sedoheptulose 1,7-bisphosphate => phosphate + sedoheptulose 7-phosphate  (cytoplasm)
   Genes: RHTO_05036
   Note: Included by getModelFromHomology

125. ATP phosphoribosyltransferase (r_0225), EC 2.4.2.17
   ATP + PRPP => 5-phosphoribosyl-ATP + diphosphate  (cytoplasm)
   Genes: RHTO_07750
   Note: Included by getModelFromHomology

126. phosphoribosyl-ATP pyrophosphatase (r_0910), EC 1.1.1.23, 3.5.4.19, 3.6.1.31
   5-phosphoribosyl-ATP + H2O => 1-(5-phosphoribosyl)-5'-AMP + diphosphate + H+  (cytoplasm)
   Genes: RHTO_00514 or RHTO_00518
   Note: Included by getModelFromHomology

127. phosphoribosyl-AMP cyclohydrolase (r_0909), EC 1.1.1.23, 3.5.4.19, 3.6.1.31
   1-(5-phosphoribosyl)-5'-AMP + H2O => 1-(5-phospho-D-ribosyl)-5-[(5-phospho-D-ribosylamino)methylideneamino]imidazole-4-carboxamide  (cytoplasm)
   Genes: RHTO_00514 or RHTO_00518
   Note: Included by getModelFromHomology

128. 1-(5-phosphoribosyl)-5-[(5-phosphoribosylamino)methylideneamino)imidazole-4-carboxamide isomerase (r_0007), EC 5.3.1.16
   1-(5-phospho-D-ribosyl)-5-[(5-phospho-D-ribosylamino)methylideneamino]imidazole-4-carboxamide => 5-[(5-phospho-1-deoxy-D-ribulos-1-ylamino)methylideneamino]-1-(5-phospho-D-ribosyl)imidazole-4-carboxamide  (cytoplasm)
   Genes: RHTO_00551
   Note: Included by getModelFromHomology

129. Imidazole-glycerol-3-phosphate synthase (r_0563), EC 2.4.2.-, 4.1.3.-
   5-[(5-phospho-1-deoxy-D-ribulos-1-ylamino)methylideneamino]-1-(5-phospho-D-ribosyl)imidazole-4-carboxamide + L-glutamine => AICAR + D-erythro-1-(imidazol-4-yl)glycerol 3-phosphate + H+ + L-glutamate  (cytoplasm)
   Genes: RHTO_00280
   Note: Included by getModelFromHomology

130. imidazoleglycerol-phosphate dehydratase (r_0564), EC 4.2.1.19
   D-erythro-1-(imidazol-4-yl)glycerol 3-phosphate => 3-(imidazol-4-yl)-2-oxopropyl dihydrogen phosphate + H2O  (cytoplasm)
   Genes: RHTO_02077
   Note: Included by getModelFromHomology

131. guanine phosphoribosyltransferase (r_0527), EC 2.4.2.8
   guanine + PRPP => diphosphate + GMP  (cytoplasm)
   Genes: RHTO_04846
   Note: Included by getModelFromHomology

132. hypoxanthine phosphoribosyltransferase (Hypoxanthine) (r_0562), EC 2.4.2.8
   hypoxanthine + PRPP => diphosphate + IMP  (cytoplasm)
   Genes: RHTO_04846
   Note: Included by getModelFromHomology

133. phosphoribosylpyrophosphate amidotransferase (r_0915), EC 2.4.2.14
   H2O + L-glutamine + PRPP => 5-phosphoribosylamine + diphosphate + L-glutamate  (cytoplasm)
   Genes: RHTO_02924
   Note: Included by getModelFromHomology

134. ribulose 5-phosphate 3-epimerase (r_0984), EC 5.1.3.1
   D-ribulose 5-phosphate <=> D-xylulose 5-phosphate  (cytoplasm)
   Genes: RHTO_05984
   Note: Included by getModelFromHomology

135. isopentenyl-diphosphate D-isomerase (r_0667), EC 5.3.3.2
   isopentenyl diphosphate <=> prenyl diphosphate(3-)  (cytoplasm)
   Genes: RHTO_05138
   Note: Included by getModelFromHomology

136. mevalonate kinase (ctp) (r_0736), EC 2.7.1.36
   (R)-mevalonate + CTP => (R)-5-phosphomevalonic acid + CDP + H+  (cytoplasm)
   Genes: RHTO_02122
   Note: Identified by MENECO to produce biomass components

137. nucleoside diphosphate kinase (r_0795), EC 2.7.4.6
   ATP + CDP => ADP + CTP  (cytoplasm)
   Genes: RHTO_03292
   Note: Included by getModelFromHomology

138. mevalonate kinase (gtp) (r_0737), EC 2.7.1.36
   (R)-mevalonate + GTP => (R)-5-phosphomevalonic acid + GDP + H+  (cytoplasm)
   Genes: RHTO_02122
   Note: Identified by MENECO to produce biomass components

139. mevalonate kinase (UTP) (r_0738), EC 2.7.1.36
   (R)-mevalonate + UTP => (R)-5-phosphomevalonic acid + H+ + UDP  (cytoplasm)
   Genes: RHTO_02122
   Note: Identified by MENECO to produce biomass components

140. acetyl-CoA carboxylase, reaction (r_0109), EC 6.3.4.14
   acetyl-CoA + ATP + bicarbonate => ADP + H+ + malonyl-CoA + phosphate  (cytoplasm)
   Genes: RHTO_02161 and RHTO_02004
   Note: Identified from homology to Yarrowia lipolytica

141. malate synthase (r_0716), EC 2.3.3.9
   acetyl-CoA + glyoxylate + H2O => (S)-malate + CoA + H+  (cytoplasm)
   Genes: RHTO_01459
   Note: Included by getModelFromHomology

142. 2-deoxy-D-arabino-heptulosonate 7-phosphate synthetase (r_0020), EC 2.5.1.54
   D-erythrose 4-phosphate + H2O + phosphoenolpyruvate => 7-phospho-2-dehydro-3-deoxy-D-arabino-heptonic acid + phosphate  (mitochondrion)
   Genes: RHTO_02272 or RHTO_03757
   Note: Included by getModelFromHomology

143. 2-hexaprenyl-6-methoxyphenol monooxygenase (r_0022), EC 1.14.13.-, 2.1.1.114, 2.1.1.201, 2.1.1.64, 2.7.-.-
   2-hexaprenyl-6-methoxyphenol + oxygen => 2-hexaprenyl-6-methoxy-1,4-benzoquinone + H2O  (mitochondrion)
   Genes: RHTO_06687 and RHTO_03730 and RHTO_05146 and RHTO_00339 and RHTO_06918 and RHTO_00813 and RHTO_01107
   Note: Identified from homology, manual curation

144. 2-hexaprenyl-6-methoxy-1,4-benzoquinone methyltransferase (r_0021), EC 1.14.13.-, 2.1.1.114, 2.1.1.201, 2.1.1.64, 2.7.-.-
   2-hexaprenyl-6-methoxy-1,4-benzoquinone + S-adenosyl-L-methionine => 2-hexaprenyl-6-methoxy-3-methyl-1,4-benzoquinone + H+ + S-adenosyl-L-homocysteine  (mitochondrion)
   Genes: RHTO_06687 and RHTO_03730 and RHTO_05146 and RHTO_00339 and RHTO_06918 and RHTO_00813 and RHTO_01107
   Note: Identified from homology, manual curation

145. quinone oxidoreductase (r_0963), EC 1.14.13.-, 2.1.1.114, 2.1.1.201, 2.1.1.64, 2.7.-.-
   2-hexaprenyl-6-methoxy-3-methyl-1,4-benzoquinone + H+ + NADH + oxygen => 2-hexaprenyl-5-hydroxy-6-methoxy-3-methyl-1,4-benzoquinone + H2O + NAD  (mitochondrion)
   Genes: RHTO_06687 and RHTO_03730 and RHTO_05146 and RHTO_00339 and RHTO_06918 and RHTO_00813 and RHTO_01107
   Note: Identified from homology, manual curation

146. hexaprenyldihydroxybenzoate methyltransferase (r_0532), EC 1.14.13.-, 2.1.1.114, 2.1.1.201, 2.1.1.64, 2.7.-.-
   2-hexaprenyl-5-hydroxy-6-methoxy-3-methyl-1,4-benzoquinone + H+ + S-adenosyl-L-methionine => S-adenosyl-L-homocysteine + ubiquinol-6  (mitochondrion)
   Genes: RHTO_06687 and RHTO_03730 and RHTO_05146 and RHTO_00339 and RHTO_06918 and RHTO_00813 and RHTO_01107
   Note: Identified from homology, manual curation

147. 2-oxo-4-methyl-3-carboxypentanoate decarboxylation (r_0030), EC 2.6.1.42
   (2S)-2-isopropyl-3-oxosuccinate + H+ => 4-methyl-2-oxopentanoate + CO2  (mitochondrion)
   Genes: RHTO_05760 or RHTO_08045
   Note: Included by getModelFromHomology

148. leucine transaminase (r_0700), EC 2.6.1.42
   2-oxoglutarate + L-leucine <=> 4-methyl-2-oxopentanoate + L-glutamate  (mitochondrion)
   Genes: RHTO_05760 or RHTO_08045
   Note: Included by getModelFromHomology

149. acteylornithine transaminase (r_0118), EC 2.6.1.11
   2-acetamido-5-oxopentanoate + L-glutamate => 2-oxoglutarate + N(2)-acetyl-L-ornithine  (mitochondrion)
   Genes: RHTO_07003
   Note: Included by getModelFromHomology

150. isoleucine transaminase (r_0664), EC 2.6.1.42
   2-oxoglutarate + L-isoleucine <=> (S)-3-methyl-2-oxopentanoate + L-glutamate  (mitochondrion)
   Genes: RHTO_05760 or RHTO_08045
   Note: Included by getModelFromHomology